Ligand: Nppa
Organism: Mus musculus
Protein name: Natriuretic peptides A

Receptors in cell-cell communication lists:
- Npr1 (Atrial natriuretic peptide receptor 1): listed by Baccin 2020, Cain 2020, CellChatDB v2, CellTalkDB, ConnectomeDB2025, Ding 2016, LIANA mouse consensus, NicheNet v1, OmniPath ligrecextra, Skelly 2018, Yuzwa 2016; NPR1 signalling; secreted signaling; KEGG: mmu04080; inferred from the human pair; stimulation; secreted ligand; curators' verdict: not expressed; PMID 29934640, 29859763, 12547834, 8700153, 15911069, 12488235, 16713569, 1660465
- Npr3 (Atrial natriuretic peptide receptor 3): listed by Baccin 2020, Cain 2020, CellTalkDB, ConnectomeDB2025, Ding 2016, LIANA mouse consensus, NicheNet v1, OmniPath ligrecextra, Skelly 2018, Yuzwa 2016; inferred from the human pair; stimulation; secreted ligand; curators' verdict: not expressed; PMID 25202235, 11533490, 2169733, 1309330, 16870210, 1660465, 1672777, 16713569, 12488235
- Npr2 (Atrial natriuretic peptide receptor 2): listed by CellTalkDB, ConnectomeDB2025, LIANA mouse consensus, NicheNet v1, Yuzwa 2016; inferred from the human pair; predicted; PMID 15911072, 1309330
- Corin (Atrial natriuretic peptide-converting enzyme): listed by NicheNet v1; predicted
- Esr1 (Estrogen receptor): listed by NicheNet v1; predicted
- Hnf4a (Hepatocyte nuclear factor 4-alpha): listed by Yuzwa 2016
- Rorb (Nuclear receptor ROR-beta): listed by Yuzwa 2016